Map: NRG-ERBB signaling
KEGG network variation map nt06543, Homo sapiens
Category: Pathway view; Signal transduction

Members:
  NRG-ERBB2/ERBB3 pathway (RAS-ERK signaling) (N01874): NRG -- ERBB3 -- ERBB2 -> (SHC+GRB2) -> SOS -> RAS -> RAF -> MEK -> ERK
  NRG-ERBB2/ERBB3 pathway (P13K signaling) (N01875): NRG -- ERBB3 -- ERBB2 -> PI3K -> PIP3 -> AKT -> MTOR
  NRG1 fusion to NRG-ERBB2/ERBB3 pathway (N01876): NRG1*^ -- ERBB3
  NRG-ERBB4-PI3K signaling pathway (N01163): NRG -> ERBB4 -> PI3K -> PIP3 -> AKT
  ERBB4 mutation to GF-RTK-PI3K signaling pathway (N01877): NRG // ERBB4*

Diseases:
  Non-small cell lung cancer (H00014)
  Pancreatic cancer (H00019)

Cross-references:
  PATH: hsa04012
